Reaction: Reduced acceptor + thiophene-2-carbonyl-CoA + O2 = 5-hydroxythiophene-2-carbonyl-CoA + Acceptor + H2O
Not balanced or not checked.
Compounds:
- Reduced acceptor (MNXM1102419; keggC:C00030)
- thiophene-2-carbonyl-CoA (MNXM4846; chebi:57395), C26H34N7O17P3S2, charge -4, SMILES CC(C)(COP(=O)([O-])OP(=O)([O-])OC[C@H]1O[C@@H](N2C=NC3=C2N=CN=C3N)[C@H](O)[C@@H]1OP(=O)([O-])[O-])[C@@H](O)C(=O)NCCC(=O)NCCSC(=O)C1=CC=CS1
- O2 (MNXM735438; chebi:15379), O2, charge 0, SMILES O=O
- 5-hydroxythiophene-2-carbonyl-CoA (MNXM1369507; chebi:57358), C26H33N7O18P3S2, charge -5, SMILES CC(C)(COP(=O)([O-])OP(=O)([O-])OC[C@H]1O[C@@H](N2C=NC3=C2N=CN=C3N)[C@H](O)[C@@H]1OP(=O)([O-])[O-])[C@@H](O)C(=O)NCCC(=O)NCCSC(=O)C1=CC=C([O-])S1
- Acceptor (MNXM8975; keggC:C00028)
- H2O (WATER; mnx:WATER), H2O, charge 0, SMILES [H]O[H]

The same reaction in each source database:
- KEGG: Thiophene-2-carbonyl-CoA + Reduced acceptor + Oxygen <=> 5-Hydroxythiophene-2-carbonyl-CoA + Acceptor + H2O

Names: thiophene-2-carbonyl-CoA,hydrogen-donor:oxygen oxidoreductase; thiophene-2-carbonyl-CoA monooxygenase
EC numbers: 1.14.99.35 (thiophene-2-carbonyl-CoA monooxygenase)
Source identifiers: KEGG R05742
MetaNetX MNXR109798
